PSMD7: innate immunity interactions
Curated in InnateDB. Organism: Homo sapiens.

- PSMD7 interacts with TRAF6 (physical association). tandem affinity purification, PMID 14743216; anti tag coimmunoprecipitation, embryonic kidney cell line, PMID 14743216; affinity chromatography technology, PMID 14743216